# SPTLC1-SPTLC2-SPTSSB (Serine palmitoyltransferase 1, O15269, O15270, Q8NFR3), Homo sapiens

Lipid metabolism enzyme curated in SwissLipids (SLC:000000004). Curated reactions: 2.

- H+ + octadecanoyl-CoA + L-serine => C20 3-dehydrosphinganine + CoA + CO2 [RHEA:33684]
- hexadecanoyl-CoA + L-serine + H+ => CO2 + 3-dehydro-D-sphinganine + CoA [RHEA:14762]